MBIP: pathway-derived functional interactions
Reactome functional interaction network. Organism: Homo sapiens.

- MBIP is acted on by [expression control] IRF3, JUN, JUND, ZNF274.
- MBIP is functionally linked, without direction, to [same complex, shared input] DR1, KAT14, KAT2A, KAT2B, SGF29, TADA2A, TADA3, WDR5, YEATS2, ZZZ3.